Organism: Homo sapiens
Cofactors: 4 Magnesium
EC: 5.99.1.3
Copies in the complex: 2

Function
Control of topological states of DNA by transient breakage and subsequent rejoining of DNA strands. Topoisomerase II makes double-strand breaks. Essential during mitosis and meiosis for proper segregation of daughter chromosomes. May play a role in regulating the period length of ARNTL/BMAL1 transcriptional oscillation (By similarity).

Enzyme or complex: DNA topoisomerase 2-alpha (TOP2A, UniProt P11388)